Organism: Homo sapiens
Source: Exocarta, tissue

Members (350):
- ACAT2, ACLY, ACTB, ACTBL2, ACTC1, ACTL6A, ACTN1, ACTN4, ACTR1A, ACTR1B, ACTR2, ADK, AGRN, AHCY, AKR1A1, ALB, ALDOA, ALPP, ANXA1, ANXA11, ANXA2, ANXA3, ANXA4, ANXA5, ANXA6, ANXA7, ANXA8, ARF1, ARHGAP1, ARRDC1, ASS1, ATIC, ATP1A1, ATP1B1, ATP1B3, ATP2B1, ATP2B4, ATP4A, ATP5F1B, ATP6V1A, ATP6V1G1, B2M, BSG, CALR, CAND1, CANX, CAVIN1, CCT2, CCT3, CCT4
- CCT5, CCT7, CCT8, CD44, CD63, CD70, CD81, CD9, CDC42, CDC42BPA, CFL1, CLIC1, CLTC, CLTCL1, COL12A1, COLGALT1, COPA, CPNE3, CS, CSE1L, CTNNA1, CTNNB1, CTNND1, CTSD, CTTN, CYFIP1, DARS1, DDR1, DDX39B, DHX9, DNAJA1, DPYSL2, DYNC1H1, EEF1A1, EEF1D, EEF1G, EEF2, EGFR, EHD1, EHD2, EHD3, EHD4, EIF3A, EIF3B, EIF3C, EIF3L, EIF4A1, EIF4A2, EIF4A3, ENO1
- EPHA2, EPPK1, EPRS1, EPS8L2, ERO1A, ERP44, EZR, F11R, FASN, FCRLA, FDPS, FLNA, FLNB, FLNC, FLOT1, FN1, FSCN1, FTH1, G6PD, GANAB, GAPDH, GARS1, GDI2, GFPT1, GLB1, GNAI2, GNAS, GPRC5A, GPRC5C, GSN, GSTP1, H1-5, H2AC4, H2AZ2, H2BC1, H2BC20P, H2BC3, H2BC7, H3-3A, H4C4, H4C7, HBA2, HBD, HGS, HLA-A, HLA-B, HLA-C, HLA-G, HNRNPF, HNRNPK
- HSP90AA1, HSP90AB1, HSP90B1, HSPA1A, HSPA1B, HSPA1L, HSPA5, HSPA6, HSPA8, HSPB1, HSPG2, IARS1, ICAM1, IFITM1, IGSF8, ITGA2, ITGA3, ITGA6, ITGAV, ITGB1, ITGB4, JUP, KRT1, KRT13, KRT14, KRT16, KRT17, KRT18, KRT19, KRT5, KRT6B, KRT7, KRT8, LAMA3, LAMB3, LAMC2, LAMP1, LAMP2, LAP3, LDHA, LGALS1, LGALS3, LGALS3BP, LSR, LYPLA2, MACROH2A1, MACROH2A2, MARCKS, MARS1, MDH2
- MFGE8, MIF, MME, MPZL2, MSN, MUC1, MVP, MX1, MYH10, MYH11, MYH14, MYH9, MYL12B, MYL6, MYO1C, MYOF, NAMPT, NAPRT, NBR1, NCSTN, NDRG1, NHERF1, NIBAN2, NIT2, NME1, NME2, NQO1, NT5E, OPTN, P4HB, PACSIN3, PAGE2, PCBP1, PDCD6, PDCD6IP, PDIA3, PDIA4, PFKP, PFN1, PGAM1, PGK1, PHGDH, PKM, PKP3, PLAU, PLEC, PLOD1, POFUT2, PPIA, PPP1CB
- PPP1R7, PRDX1, PRDX5, PRDX6, PROM2, PSAP, PSMB4, PSMC2, PSMC4, PSMD13, PSMD2, PTGFRN, PTPRF, PYGB, PYGL, QPRT, RAB10, RAB1B, RAB5A, RAB5C, RAB6A, RAB7A, RAC1, RACK1, RAN, RARS1, RCC2, RDX, RHOA, RHOG, RNASE7, RNPEP, RPL10, RPL15, RPS16, RPS4X, RPSA, RRAS, RTN4, S100A10, S100A14, S100A16, S100A8, S100A9, SCARB2, SDC1, SDCBP2, SERPING1, SFN, SLC16A1
- SLC1A5, SLC2A1, SLC3A2, SLC44A2, SLC5A6, SLC7A5, SNRNP200, SNX33, SPRR3, SQSTM1, STIP1, STX4, TACSTD2, TAGLN2, TARS1, TCP1, THBS1, TKT, TMBIM1, TOLLIP, TPBG, TPI1, TPP1, TSG101, TUBA1B, TUBA1C, TUBA4A, TUBA4B, TUBB, TUBB2A, TUBB3, TUBB4B, TXN, UBA1, UBB, VAPA, VASP, VAT1, VCP, VPS28, VPS4B, WBP2, XPO1, XRCC5, XRCC6, YWHAB, YWHAE, YWHAG, YWHAQ, YWHAZ

Category: Bladder cancer cells